2,3-bisphosphoglycerate-dependent phosphoglycerate mutase (gene GPMA, UniProt Q4JSW4, HMDBP13248); also called BPG-dependent PGAM, PGAM, Phosphoglyceromutase, dPGM

Organism: Corynebacterium jeikeium K411
EC: 5.4.2.11
Specific function: Catalyzes the interconversion of 2-phosphoglycerate and 3-phosphoglycerate.
Domains: PGAM (PF00300)

Pathways:
Biosynthesis of amino acids (map01230); Biosynthesis of secondary metabolites (map01110); Carbon metabolism (map01200); Glycine, serine and threonine metabolism (map00260); glycolysis; Glycolysis / Gluconeogenesis (map00010); Methane metabolism (map00680); Microbial metabolism in diverse environments (map01120)

Gene Ontology:
Biological process: gluconeogenesis; glycolysis
Molecular function: 2,3-bisphosphoglycerate-dependent phosphoglycerate mutase activity

References:
PMID 15968079